# scopoletin glucosyltransferase
EC 2.4.1.128
Class: Transferases > Glycosyltransferases > Hexosyltransferases
Systematic name: UDP-glucose:scopoletin O-beta-D-glucosyltransferase
Also called: uridine diphosphoglucose-scopoletin glucosyltransferase; UDP-glucose:scopoletin glucosyltransferase; SGTase

[Reaction]
  UDP-glucose + scopoletin = UDP + scopolin

[Reactions in KEGG]
  UDP-glucose + Scopoletin <=> UDP + Scopolin (R03594)

[Substrates]
  UDP-glucose; scopoletin

[Products]
  UDP; scopolin

[Pathways]
  Biosynthesis of various plant secondary metabolites (map00999)
  Biosynthesis of secondary metabolites (map01110)

[Orthologs]
  scopoletin glucosyltransferase (TOGT1, K23260)

[History]
  EC 2.4.1.128 created 1984

[References]
  Hino F et al. Effect of 2,4-Dichlorophenoxyacetic Acid on Glucosylation of Scopoletin to Scopolin in Tobacco Tissue Culture. Plant Physiol 69:810-813 (1982) PMID:16662301
